Regulated entity: NEDD4
Type: protein
Organism: Homo sapiens
Identifier: P46934
Protein name: E3 ubiquitin-protein ligase NEDD4

Curated causal relations that act on it:
- AP1G2 (AP-1 complex subunit gamma-like 2) up-regulates the activity of NEDD4 by binding.
  Evidence (PMID 18772139; Homo sapiens, HuH-7 cell): Gamma2-Adaptin is a putative member of the clathrin adaptor protein family with unknown physiological function. We previously reported that gamma2-adaptin acts as a ubiquitin receptor by virtue of its ubiquitin-interacting motif. Here we demonstrate that this motif mediates a specific physical interaction with the ubiquitin ligase Nedd4 and promotes ubiquitination of gamma2-adaptin. These antibodies clearly recognized the 96 kDa form, thus demonstrating that a fraction of γ2-adaptin is modified by monoubiquitination (Fig. 1C). Thus, binding of γ2-adaptin to Nedd4 is not necessary for its membrane association.Accordingly, one possible function of γ2-adaptin may be to act as an adaptor for Nedd4, recruiting it to membrane compartments for subsequent ubiquitination.
- ANXA13 (Annexin A13) up-regulates the quantity of NEDD4 by relocalization.
  Evidence (PMID 10871286; in vitro): Annexin XIII has two known isoforms, a and b, that are apically localized, although XIIIa is also found in the basolateral compartment. In vitro binding and coprecipitation experiments showed that the Nedd4-C2 domain interacts with both annexin XIIIa and b in the presence of Ca2+, and the interaction is direct and optimal at 1 μM Ca2+.These results suggest that the apical membrane localization of Nedd4 is mediated by an association of its C2 domain with the apically targeted annexin XIIIb.
- NDFIP1 (NEDD4 family-interacting protein 1) up-regulates the activity of NEDD4 by relocalization.
  Evidence (PMID 26363003; Homo sapiens, HEK-293T cell): Ndfip1 is primarily localized in the Golgi apparatus where it recruits Nedd4-2 to mediate the degradation of mature hERG proteins during channel trafficking to the plasma membrane. Although Ndfip2 directs Nedd4-2 to the Golgi apparatus, it also recruits Nedd4-2 to the multivesicular bodies (MVBs), which may impair MVB function and impede the degradation of mature hERG proteins mediated by Nedd4-2.
- NDFIP2 (NEDD4 family-interacting protein 2) up-regulates the activity of NEDD4 by relocalization.
  Evidence (PMID 26363003; Homo sapiens, HEK-293T cell): Ndfip1 is primarily localized in the Golgi apparatus where it recruits Nedd4-2 to mediate the degradation of mature hERG proteins during channel trafficking to the plasma membrane. Although Ndfip2 directs Nedd4-2 to the Golgi apparatus, it also recruits Nedd4-2 to the multivesicular bodies (MVBs), which may impair MVB function and impede the degradation of mature hERG proteins mediated by Nedd4-2.
- UBE2L3 (Ubiquitin-conjugating enzyme E2 L3) up-regulates the activity of NEDD4 by ubiquitination.
  Evidence (PMID 19240029; in vitro): Only UbcH5 and Related Class I E2s Support Ubiquitination of S5a—UbcH5 belongs to the Class I family of E2s which contains a catalytic core (UBC domain) without a distinct Ub binding domain (38). To test whether other Class I E2s can also support ubiquitination of S5a, we assayed the ubiquitination of S5a with UbcH7 and the E3s, Nedd4, or Parkin. With either of these E3s, UbcH7 supported ubiquitination of S5a (Fig. 8, A and B). In addition, another Class I E2, Ubc4, a close homolog of UbcH5, supported ubiquitination of S5a by the APC, a multimeric Ring finger E3 responsible for cell cycle progression through mitosis (39) (Fig. 8C). Thus, multiple Class I E2s can support ubiquitination of S5a by various types of E3s (Table 1).
- Ub:E2 (complex: E2 conjugating enzyme, Ubiquitin) up-regulates the activity of NEDD4 by ubiquitination.
  Evidence (PMID 34199813; Homo sapiens): The ubiquitination process is mediated sequentially by three classes of enzymes consisting of a Ub-activating enzyme E1, a Ub-conjugating enzyme E2, and a Ub ligase E3. Ub is first activated by E1 in an adenosine 5′-triphosphate (ATP)-dependent manner t
- NDFIP2 (NEDD4 family-interacting protein 2) down-regulates the activity of NEDD4 by relocalization.
  Evidence (PMID 26363003; Homo sapiens, HEK-293T cell): Ndfip1 is primarily localized in the Golgi apparatus where it recruits Nedd4-2 to mediate the degradation of mature hERG proteins during channel trafficking to the plasma membrane. Although Ndfip2 directs Nedd4-2 to the Golgi apparatus, it also recruits Nedd4-2 to the multivesicular bodies (MVBs), which may impair MVB function and impede the degradation of mature hERG proteins mediated by Nedd4-2.
- SIRT2 (NAD-dependent protein deacetylase sirtuin-2) represses the expression of NEDD4 by transcriptional regulation (indirect).
  Evidence (PMID 23175188; Homo sapiens): SIRT2 repressed NEDD4 gene expression by directly binding to the NEDD4 gene core promoter and deacetylating histone H4 lysine 16.